APP-TNFRSF21 complex
Homo sapiens, CORUM

APP binds DR6 to trigger axon pruning and neuron death via distinct caspases (PMID: 19225519).

Synonyms: APP-DR6 complex
Functions: amyloid-beta binding; cell death; neuron remodeling
Disease: APP is involved in Alzheimer's disease.
Drugs: Aducanumab reduced brain amyloid-beta plaques in a time- and dose-dependent manner and a slowed decline in cognition in the high-dose treated group. It has been the first drug targeting the AD pathologic hallmark and has effectively reduced the clinical progression of the disease, however, was only effective in the mild or early stages of AD (PMID: 36775284). Lecanemab (Leqembi) did not slow cognitive decline in APOE4 carriers; rather, it enhanced the decline in study participants with 2 APOE4 genes (PMID: 37676096).
Cell line: human genes expressed in COS cells
Purification: coimmunoprecipitation; pull down
Reference: PMID 19225519

Subunits (2):
- APP (amyloid beta precursor protein): Amyloid-beta precursor protein
- TNFRSF21 (TNF receptor superfamily member 21): Tumor necrosis factor receptor superfamily member 21
